Summary representation of the OXT signaling pathway that might control cellular function
Transplacental Transfer of Oxytocin and Its Impact on Neonatal Cord Blood and In Vitro Retinal Cell Activity. Claudette O. Adegboro, et al. Cells. 2024 Oct;13(20). PMC11506339, F8

Summary representation of the OXT signaling pathway that might control cellular function. Illustration of the art borrowed from Servier Medical Art

Possible Homo sapiens genes, matched automatically to the figure's text: CAMP, OXT
